Organism: Bacillus anthracis (strain CDC 684 / NRRL 3495)

Sub-pathway: S-methyl-5-thio-alpha-D-ribose 1-phosphate from S-methyl-5'-thioadenosine (hydrolase route)
Step 1 of 2: 5'-methylthioadenosine/S-adenosylhomocysteine nucleosidase, gene mtnN (BAMEG_4639), UniProt C3L5Y0, EC 3.2.2.9
  S-adenosyl-L-homocysteine + H2O = S-(5-deoxy-D-ribos-5-yl)-L-homocysteine + adenine [RHEA:17805]
  S-methyl-5'-thioadenosine + H2O = 5-(methylsulfanyl)-D-ribose + adenine [RHEA:13617]
  5'-deoxyadenosine + H2O => 5-deoxy-D-ribose + adenine [RHEA:29859]
  Evidence for the pathway: by sequence model
Step 2 of 2: Methylthioribose kinase, gene mtnK (BAMEG_4291), UniProt C3LIA3, EC 2.7.1.100
  5-(methylsulfanyl)-D-ribose + ATP = 5-(methylsulfanyl)-alpha-D-ribose 1-phosphate + ADP + H(+) [RHEA:22312]
  Function: Catalyzes the phosphorylation of methylthioribose into methylthioribose-1-phosphate.
  Evidence for the pathway: by sequence model

Sub-pathway: L-methionine from S-methyl-5-thio-alpha-D-ribose 1-phosphate
Step 2 of 6: Methylthioribulose-1-phosphate dehydratase, gene mtnB (BAMEG_4298), UniProt C3LIA8, EC 4.2.1.109
  5-(methylsulfanyl)-D-ribulose 1-phosphate = 5-methylsulfanyl-2,3-dioxopentyl phosphate + H2O [RHEA:15549]
  Cofactors: Zn(2+)
  Evidence for the pathway: by sequence model
Step 3 of 6: 2,3-diketo-5-methylthiopentyl-1-phosphate enolase, gene mtnW (BAMEG_4296), UniProt C3LIA6, EC 5.3.2.5
  5-methylsulfanyl-2,3-dioxopentyl phosphate = 2-hydroxy-5-methylsulfanyl-3-oxopent-1-enyl phosphate [RHEA:18769]
  Cofactors: Mg(2+)
  Function: Catalyzes the enolization of 2,3-diketo-5-methylthiopentyl-1-phosphate (DK-MTP-1-P) into 2-hydroxy-3-keto-5-methylthiopentenyl-1-phosphate (HK-MTPenyl-1-P).
  Evidence for the pathway: by sequence model
Step 4 of 6: 2-hydroxy-3-keto-5-methylthiopentenyl-1-phosphate phosphatase, gene mtnX (BAMEG_4297), UniProt C3LIA7, EC 3.1.3.87
  2-hydroxy-5-methylsulfanyl-3-oxopent-1-enyl phosphate + H2O = 1,2-dihydroxy-5-(methylsulfanyl)pent-1-en-3-one + phosphate [RHEA:14481]
  Evidence for the pathway: by sequence model

Pathway: L-methionine biosynthesis via salvage pathway (amino-acid biosynthesis) in Bacillus anthracis (strain CDC 684 / NRRL 3495).
